MAP2K1 K57N Conferred an Acquired Resistance to Furmonertinib, Dabrafenib and Trametinib Combined Therapy in Advanced Lung Adenocarcinoma with EGFR Mutation and BRAF V600E
MAP2K1 K57N Conferred an Acquired Resistance to Furmonertinib, Dabrafenib and Trametinib Combined Therapy in Advanced Lung Adenocarcinoma with EGFR Mutation and BRAF V600E. Xiang Tan, et al. Onco Targets Ther. 2024;17:307-312. PMC11015836, F3

Schematic representation of Ras/RAF/MEK/ERK signaling pathway activation or inhibition at different stages of treatment in our case.
